MNXR168466: reaction in the MetaNetX namespace

Reaction: adenine (MNXM168) + D-ribose 5-triphosphate (MNXM48603) = ATP (MNXM3) + H2O (WATER)
Mass and charge balanced.

The same reaction in each source database:
- Rhea 44164: ATP + H2O = D-ribose 5-triphosphate + adenine
